Zmpste24, zinc metallopeptidase STE24 (Rattus norvegicus)
=========================================================

Lipid-related gene in the LIPID MAPS Proteome Database (LMP013360). Gene ID 313564. UniProt D4A5K6.

Alternate names: CAAX prenyl protease 1 homolog; zinc metallopeptidase, STE24 homolog; zinc metalloproteinase, STE24 homolog;
Map Location: 5q36
KEGG pathways: Terpenoid backbone biosynthesis
GO function: metalloendopeptidase activity (IEA)
GO process: CAAX-box protein processing (IEA); nuclear envelope organization (IEA); prenylated protein catabolic process (IEA)
GO component: extracellular vesicular exosome (IEA); membrane (IEA)
Domains: CAAX prenyl protease 1; Peptidase_M48